IFT20 (intraflagellar transport 20 homolog (Chlamydomonas))
Signalling relations curated in SPIKE. Organism: Homo sapiens.

- Interacts with: ABI2 (Y2H) [PMID 16189514]; EXOC7 (Y2H) [PMID 16189514]; TREX1 (Y2H) [PMID 16189514]; FBF1 (Y2H) [PMID 16189514]; IFT54 (Y2H) [PMID 17145710]; PTPN12 (Y2H) [PMID 15231748]